3,4-dihydroxyphenylethanol
Sus scrofa, Comparative Toxicogenomics Database, MeSH C005975

Interactions in context:
- 3,4-dihydroxyphenylethanol inhibits the reaction [Hydrogen Peroxide results in increased phosphorylation of MAPK1 protein] (PMID 21798251)
- 3,4-dihydroxyphenylethanol inhibits the reaction [Hydrogen Peroxide results in increased phosphorylation of MAPK3 protein] (PMID 21798251)
